Ortholog: 3-hydroxy-4-methylanthranilyl-[aryl-carrier protein] 5-monooxygenase
KEGG ortholog K21280
Symbol: sibG
EC: 1.14.13.223

Functional classification
* KEGG Orthology (KO) > Not Included in Pathway or Brite > Unclassified: metabolism > Enzymes with EC numbers
* Enzymes > 1. Oxidoreductases > 1.14  Acting on paired donors, with incorporation or reduction of molecular oxygen > 1.14.13  With NADH or NADPH as one donor, and incorporation of one atom of oxygen into the other donor > 1.14.13.223  3-hydroxy-4-methylanthranilyl-[aryl-carrier protein] 5-monooxygenase

Cross-references
* COG: COG0654

References
* Giessen TW et al. A four-enzyme pathway for 3,5-dihydroxy-4-methylanthranilic acid formation and incorporation into the antitumor antibiotic sibiromycin. Biochemistry 50:5680-92 (2011) doi:10.1021/bi2006114
